hrrA regulon
Corynebacterium glutamicum ATCC 13032, Abasy Atlas

Regulator gene: cg3247

Activated targets (248):
- ald (cg3096), aldehyde dehydrogenase: weak evidence
- cg1131, hypothetical protein: weak evidence
- tusG (cg0831), sugar ABC transporter permease: strong evidence
- arsC2 (cg0319), arsenate reductase: weak evidence
- hrtB (cg2202), ABC-type transport system, involved in lipoprotein release, permease component: strong evidence
- iolT1 (cg0223), metabolite transport protein: strong evidence
- iolT2 (cg3387), major facilitator superfamily permease: weak evidence
- pfkB (cg2119), 1-phosphofructokinase: weak evidence
- mpx (cg2867), glutathione peroxidase: weak evidence
- ureB (cg0114), urease subunit beta: weak evidence
- ureC (cg0115), urease subunit alpha: weak evidence
- hemH (cg1734), ferrochelatase: strong evidence
- ureA (cg0113), urease subunit gamma: weak evidence
- ureE (cg0116), urease accessory protein UreE: weak evidence
- hemA (cg0497), glutamyl-tRNA reductase: strong evidence
- hemE (cg0516), uroporphyrinogen decarboxylase: strong evidence
- cg2529, trehalose synthase (maltose alpha-D-glucosyltransferase): weak evidence
- hemY (cg0571), hypothetical protein: strong evidence
- catA3 (cg3385), catechol 1,2-dioxygenase: weak evidence
- catA1 (cg2636), catechol 1,2-dioxygenase: weak evidence
- cg2524, BETA (1-->2) glucan export composite transmembrane/ATP-binding protein: weak evidence
- benK3 (cg1225), benzoate transport transmembrane protein: weak evidence
- cg0420, glycosyl transferase: weak evidence
- cg0747, cytidine and deoxycytidylate deaminase: weak evidence
- hkm (cg0228), sensor histidine kinase of two-component system, fragment: weak evidence
- cg3101: weak evidence
- cg0082: weak evidence
- cg1555: weak evidence
- gltB (cg0229), glutamine 2-oxoglutarate aminotransferase large SU: weak evidence
- cg1883, hypothetical protein: weak evidence
- cg1881, iron-dependent peroxidase, protein: weak evidence
- cg0951, acetyl-coenzyme A carboxylase carboxyl transferase: weak evidence
- cg1073, lactoylglutathione lyase: weak evidence
- cg3280, hypothetical protein: weak evidence
- amtB (cg2261), low affinity ammonium uptake protein: weak evidence
- cg2775, hypothetical protein: weak evidence
- cg2777, hypothetical protein: weak evidence
- cg0923, membrane protein: weak evidence
- cg0256: weak evidence
- cg3195: weak evidence
- cg2481: weak evidence
- thiC (cg1476), thiamine biosynthesis protein ThiC: weak evidence
- cg2211, hypothetical protein: weak evidence
- cg2095: weak evidence
- cg2096, hypothetical protein: weak evidence
- cg2091, polyphosphate glucokinase: strong evidence
- chrA (cg2200), response regulator: weak evidence
- uppS1 (cg1130), undecaprenyl pyrophosphate synthase: weak evidence
- benR (cg2461), LuxR family transcriptional regulator: strong evidence
- cg2398, 1-acyl-sn-glycerol-3-phosphate acetyltransferase: weak evidence
- cg2397: weak evidence
- cg2395, or membrane protein: weak evidence
- benC (cg2639), benzoate 1,2-dioxygenase ferredoxin reductase subunit: weak evidence
- benB (cg2638), benzoate dioxygenase small subunit: weak evidence
- cg2556, hypothetical protein: weak evidence
- glnK (cg2260), nitrogen regulatory protein PII: weak evidence
- cg2899, LysR family transcriptional regulator: weak evidence
- cpdA (cg2761), beta-lactamase superfamily hydrolase: strong evidence
- cg0676, hypothetical protein: weak evidence
- sucD (cg2836), succinyl-CoA synthetase subunit alpha: weak evidence
- cg1759: weak evidence
- ppc (cg1787), phosphoenolpyruvate carboxylase: weak evidence
- cg2739, major facilitator superfamily permease: weak evidence
- creA (cg0635), NAD-dependent aldehyde dehydrogenase: weak evidence
- cg3374: weak evidence
- copO (cg3287), multicopper oxidase: weak evidence
- aftC (cg2077), hypothetical protein: strong evidence
- rbsA (cg1411), ABC-type sugar (aldose) transport system, ATPase component: weak evidence
- rbsC (cg1412), ribose/xylose/arabinose/galactoside ABC-type transporter permease: weak evidence
- cg1612, acetyltransferase: weak evidence
- sufD (cg1763), components of an uncharacterized iron-regulated ABC-type transporter: weak evidence
- cg3329, hypothetical protein: weak evidence
- dapD (cg1256), tetrahydrodipicolinate succinylase: weak evidence
- rnhB (cg2230), ribonuclease HII: weak evidence
- cg0133: weak evidence
- cg2697, single-strand DNA binding protein: weak evidence
- cg2120, sugar specific PTS system, fructose/mannitol-specific transport protein: weak evidence
- ftn (cg2782), ferritin: weak evidence
- oppA (cg2181), ABC-type peptide transport system, component: weak evidence
- oppB (cg2182), ABC-type peptide transport system, permease component: weak evidence
- cg1962, hypothetical protein: weak evidence
- hemQ (cg2079), hypothetical protein: strong evidence
- cg0792, thioredoxin domain-containing protein: weak evidence
- cg0793, hypothetical protein: weak evidence
- pgi (cg1780), glucose-6-phosphate isomerase: weak evidence
- siaI (cg2940), ABC transporter ATPase: weak evidence
- cg0310, catalase: strong evidence
- cg2191: weak evidence
- gntP (cg3216), gluconate permease: weak evidence
- gntV (cg2732), gluconokinase: weak evidence
- cg1069, glyceraldehyde-3-phosphate dehydrogenase: strong evidence
- cg0679, hypothetical protein: weak evidence
- cg1095: weak evidence
- copB (cg3281), cation-transporting ATPase transmembrane protein: weak evidence
- copR (cg3285), two component response regulator: weak evidence
- copS (cg3284), two component sensor kinase: weak evidence
- cg1665, hypothetical protein: weak evidence
- cg2610, ABC-type dipeptide/oligopeptide/nickel transport system, component: weak evidence
- sdhC (cg0445), succinate dehydrogenase Cd: strong evidence
- adhA (cg3107), Zn-dependent alcohol dehydrogenase: weak evidence
- cepA (cg3334), arabinose efflux permease: weak evidence
- sigC (cg0309), RNA polymerase sigma factor: strong evidence
- cg0165, ABC-2 type transporter: weak evidence
- cg0163, N-acetylglucosaminyltransferase: weak evidence
- cg0162, membrane spanning protein: weak evidence
- cg0161, or membrane protein: weak evidence
- betP (cg1016), glycine betaine transporter: weak evidence
- cg2381, hypothetical protein: weak evidence
- brnF (cg0314), branched chain amino acid exporter, large subunit: weak evidence
- brnE (cg0315), branched chain amino acid exporter, small subunit: weak evidence
- cg2014, hypothetical protein: weak evidence
- whcA (cg0337), regulatory protein (WHIB-related protein): strong evidence
- pstB (cg2843), phosphate transporter ATP-binding protein: weak evidence
- cg3402: weak evidence
- acnR (cg1738), TETR family transcriptional regulator: weak evidence
- ctaF (cg2408), hypothetical protein: weak evidence
- ctaD (cg2780), cytochrome C oxidase polypeptide subunit: strong evidence
- ctaE (cg2406), cytochrome c oxidase subunit 3: strong evidence
- ctaB (cg1773), protoheme IX farnesyltransferase: strong evidence
- ctaC (cg2409), cytochrome C oxidase chain II: strong evidence
- wzx (cg0421), translocase involved in export of a cell surface polysaccaride: weak evidence
- cg1833, ABC-type cobalamin/Fe3+-siderophores transport system, component: weak evidence
- cg1449: weak evidence
- prpB1 (cg0797), methylisocitric acid lyase: weak evidence
- cg0446, succinate dehydrogenase flavoprotein subunit: weak evidence
- cg0447, succinate dehydrogenase/fumarate reductase iron-sulfur subunit: weak evidence
- cg2838: weak evidence
- cg2939: weak evidence
- sufU (cg1760), NifU homologs involved in Fe-S cluster formation: weak evidence
- cg1784, ornithine cyclodeaminase: weak evidence
- htaD (cg3156), hypothetical protein: strong evidence
- aroG (cg1129), phospho-2-dehydro-3-deoxyheptonate aldolase: weak evidence
- cg2201: strong evidence
- cg2750, hypothetical protein: weak evidence
- cg3234, metal-dependent amidase/aminoacylase/carboxypeptidase: weak evidence
- cg2187, Mg-chelatase subunit D: weak evidence
- ramA (cg2831), LuxR family transcriptional regulator: strong evidence
- ramB (cg0444), MerR family transcriptional regulator: strong evidence
- pcaO (cg2627), LuxR family transcriptional regulator: weak evidence
- pcaH (cg2631), protocatechuate dioxygenase beta subunit: weak evidence
- pcaI (cg2623), fesuccinyl-CoA:3-ketoacid-coenzyme A transferase subunit: weak evidence
- pcaJ (cg2622), succinyl-CoA:3-ketoacid-coenzyme A transferase subunit: weak evidence
- pcaD (cg2626), 3-oxoadipate enol-lactone hydrolase/4-carboxymuconolactone decarboxylase: weak evidence
- pcaF (cg2625), acetyl-CoA acetyltransferase: weak evidence
- pcaG (cg2630), protocatechuate dioxygenase alpha subunit: weak evidence
- pcaB (cg2629), 3-carboxy-cis,cis-muconate cycloisomerase: weak evidence
- pcaC (cg2628), hypothetical protein: weak evidence
- glcB (cg2559), malate synthase G: weak evidence
- gap (cg1791), glyceraldehyde-3-phosphate dehydrogenase: strong evidence
- cg4001, hypothetical protein: weak evidence
- cg1405, siderophore-interacting protein: weak evidence
- cg2478: weak evidence
- hmp (cg3141), flavohemoprotein: weak evidence
- cg0781, membrane protein: weak evidence
- cg0780, ribonuclease BN family membrane protein: weak evidence
- cg3109, hypothetical protein: weak evidence
- acr3 (cg1705), arsenite efflux pump ACR3 or related permease: weak evidence
- cg1270, hypothetical protein: weak evidence
- cg0715: weak evidence
- cg1296, non-ribosomal peptide synthetase module and related proteins: weak evidence
- fabG (cg0825), 3-ketoacyl-ACP reductase: weak evidence
- cg1753, ABC transporter ATPase: weak evidence
- cg3277, double-stranded beta-helix domain-containing protein: weak evidence
- glnA (cg2429), glutamine synthetase I: weak evidence
- glnD (cg2258), PII uridylyl-transferase: weak evidence
- cg3176, hypothetical protein: weak evidence
- cg3396, hypothetical protein: weak evidence
- prpD1 (cg0796), propionate catabolic protein PRPD: weak evidence
- arsB2 (cg0318), heavy metal resistance membrane protein: weak evidence
- pcaR (cg2624), IclR family transcriptional regulator: weak evidence
- cg3303, ParR family transcriptional regulator: weak evidence
- hmuV (cg0469), cobalamin/Fe3+-siderophores transport system, ATPase component: weak evidence
- hmuO (cg2445), hypothetical protein: strong evidence
- sufC (cg1762), Iron-regulated ABC transporter ATPase subunit: weak evidence
- cg2430: weak evidence
- cg2435: weak evidence
- cg2438: weak evidence
- cg0543, hypothetical protein: weak evidence
- sufS (cg1761), cysteine desulfhydrase / selenocysteine lyase: weak evidence
- cg3000, rhodanese-related sulfurtransferase: weak evidence
- cg3286: weak evidence
- gluD (cg2139), glutamate permease: weak evidence
- cg3022: weak evidence
- ptsS (cg2925), enzyme II sucrose protein: weak evidence
- ptsI (cg2117), phosphoenolpyruvate:sugar phosphotransferase system ENZYMEI: weak evidence
- ptsH (cg2121), hypothetical protein: strong evidence
- cg1941, hypothetical protein: weak evidence
- ptsM (cg1537), glucose-specific enzyme II BC component of PTS: strong evidence
- amt (cg1785), high-affinity ammonia permease: weak evidence
- cg0456, major facilitator superfamily permease: weak evidence
- cg0455, major facilitator superfamily permease: weak evidence
- cg2116, phosphofructokinase: weak evidence
- cg2444, hypothetical protein: weak evidence
- cg2442, hypothetical protein: weak evidence
- cg2329, coenzyme F420-dependent N5,N10-methylene tetrahydromethanopterin reductase or related flavin-dependent: weak evidence
- prpC1 (cg0798), citrate synthase: weak evidence
- fruR (cg2118), sugar metabolism transcriptional regulator: weak evidence
- cg1226, 4-hydroxybenzoate 3-monooxygenase: weak evidence
- cg1384: weak evidence
- murA (cg0422), UDP-N-acetylglucosamine 1-carboxyvinyltransferase: strong evidence
- cydA (cg1301), cytochrome D ubiquinol oxidase subunit I: strong evidence
- cg2441: weak evidence
- amtR (cg0986), transcription regulator AmtR: strong evidence
- cg2581, fructose-2,6-bisphosphatase: weak evidence
- urtC (cg1064), branched chain amino acid ABC transporter permease: weak evidence
- urtB (cg1062), branched chain amino acid ABC transporter permease: weak evidence
- cg1313, hypothetical protein: weak evidence
- pheR (cg2965), AraC family transcriptional regulator: weak evidence
- cg1090, gamma-glutamyltranspeptidase precursor: weak evidence
- cg1091, hypothetical protein: weak evidence
- cg3226, major facilitator superfamily permease: strong evidence
- cg3223, NADPH-dependent FMN reductase: weak evidence
- relA (cg1861), ppGpp synthetase, ppGpp pyrophosphorylase: weak evidence
- ino1 (cg3323), myo-inositol-1-phosphate synthase: strong evidence
- cg2106, hypothetical protein: weak evidence
- cg1778, glucose-6-phosphate 1-dehydrogenase: weak evidence
- cg0252: weak evidence
- cg0061, FtsW/RodA/SpoVE family cell cycle protein: weak evidence
- cg3282: weak evidence
- cg3213: weak evidence
- cg0411, hypothetical protein: weak evidence
- cg2565, hypothetical protein: weak evidence
- csoR (cg0463), hypothetical protein: weak evidence
- cg1884: weak evidence
- phnB1 (cg3122), hypothetical protein: weak evidence
- phnB2 (cg1224), alkylphosphonate uptake operon protein PhnB: weak evidence
- cg1695: weak evidence
- cg2966: weak evidence
- qcrB (cg2403), cytochrome b, membrane protein: strong evidence
- qcrC (cg2405), cytochrome C1: strong evidence
- qcrA (cg2404), Rieske iron-sulfur protein: strong evidence
- cg0701: weak evidence
- aceA (cg2560), isocitrate lyase: weak evidence
- cg2311, SAM-dependent methyltransferase: weak evidence
- cg0466: weak evidence
- opcA (cg1779), hypothetical protein: weak evidence
- cg0464, copper-transporting ATPase: weak evidence
- hrrA (cg3247), two component response regulator: strong evidence
- cg0683, hypothetical protein: weak evidence
- cg2012, hypothetical protein: weak evidence
- lysC (cg0306), aspartate kinase: strong evidence
- lysE (cg1424), lysine efflux permease: weak evidence
- cg0961, hypothetical protein: weak evidence
- lysG (cg1425), chromosome replication initiation inhibitor protein: weak evidence
- cg2810: weak evidence
- pyrG (cg1606), CTP synthetase: weak evidence
- pdxS (cg0898), pyridoxal biosynthesis lyase PdxS: weak evidence
- cg3145, hypothetical protein: weak evidence

Repressed targets (215):
- aspA (cg1697), aspartate ammonia-lyase: weak evidence
- cg0517, protoporphyrinogen oxidase: weak evidence
- rpf1 (cg0936), RPF protein precursor: weak evidence
- cg3316: weak evidence
- cg0519, phosphoglycerate mutase: strong evidence
- atpH (cg1365), ATP synthase F0F1 subunit delta: weak evidence
- cg0105, hypothetical protein: weak evidence
- atpA (cg1366), ATP synthase F0F1 subunit alpha: weak evidence
- atpG (cg1367), ATP synthase F0F1 subunit gamma: weak evidence
- atpD (cg1368), ATP synthase F0F1 subunit beta: weak evidence
- hemL (cg0518), glutamate-1-semialdehyde aminotransferase: strong evidence
- hemC (cg0498), porphobilinogen deaminase: strong evidence
- birA (cg0814), biotin--protein ligase: weak evidence
- speE (cg2990), spermidine synthase: weak evidence
- sigD (cg0696), RNA polymerase sigma factor SigD: weak evidence
- porC (cg1108), hypothetical protein: weak evidence
- porB (cg1109), anion-specific porin precursor: weak evidence
- folD (cg0750), bifunctional 5,10-methylene-tetrahydrofolate dehydrogenase/ 5,10-methylene-tetrahydrofolate cyclohydrolase: weak evidence
- nlpC (cg2402), NPL/P60 family protein: weak evidence
- cysN (cg3114), Sulfate adenyltransferase subunit 1: weak evidence
- cysI (cg3118), sulfite reductase (hemoprotein): weak evidence
- cysJ (cg3119), sulfite reductase (flavoprotein): weak evidence
- cysD (cg3115), sulfate adenylyltransferase subunit 2: weak evidence
- cg2859, hypothetical protein: weak evidence
- cysY (cg3113), hypothetical protein: weak evidence
- cg2850, hypothetical protein: weak evidence
- cg2852, glycine cleavage system protein T: weak evidence
- cysR (cg0156), Crp family regulatory proteins: weak evidence
- cg1393, acetyltransferase: weak evidence
- ltbR (cg1486), IclR family transcriptional regulator: weak evidence
- cg0957, fatty acid synthase: weak evidence
- rpsE (cg0631), 30S ribosomal protein S5: weak evidence
- cg1077, major facilitator superfamily permease: weak evidence
- cg1082, hypothetical protein: weak evidence
- cg1081: weak evidence
- cg1080: weak evidence
- cg0924, ABC-type cobalamin/Fe3+-siderophores transport sys: weak evidence
- cg3211, hypothetical protein: weak evidence
- cg0557, monooxygenase, FAD-binding: weak evidence
- thiX (cg2561), protein potentially involved into thiamin biosynthesis: weak evidence
- cg1044: weak evidence
- malR (cg3315), MarR family transcriptional regulator: weak evidence
- uraA (cg2125), uracyl permease: weak evidence
- purF (cg2857), amidophosphoribosyltransferase: weak evidence
- cg2097, superfamily II DNA/RNA helicase: weak evidence
- cg2090, myo-inositol-1(or 4)-monophosphatase: weak evidence
- narI (cg1341), respiratory nitrate reductase 2 gamma chain: weak evidence
- narH (cg1343), respiratory nitrate reductase oxidoreduct: weak evidence
- cg1857, peptidyl-prolyl cis-trans isomerase: weak evidence
- cg2558: weak evidence
- cg0286: weak evidence
- cg1928: weak evidence
- cg0773: weak evidence
- cg0770: weak evidence
- carA (cg1814), carbamoyl phosphate synthase small subunit: weak evidence
- cg0776, ABC-type cobalamin/Fe3+-siderophores transport system, component: weak evidence
- cg0777, ABC-type cobalamin/Fe3+-siderophores transport system, ATPase component: weak evidence
- cg0774, membrane protein: weak evidence
- cg1927, molecular chaperone: weak evidence
- cg2307, hypothetical protein: weak evidence
- cg0697, hypothetical protein: weak evidence
- atpC (cg1369), ATP synthase F0F1 subunit epsilon: weak evidence
- ppmA (cg3138), membrane protease subunit stomatin/prohibitin-like protein: weak evidence
- cg0590: weak evidence
- cg0591: weak evidence
- atpE (cg1363), ATP synthase F0F1 subunit C: weak evidence
- cg0606: weak evidence
- cg2234: weak evidence
- cg3328, formamidopyrimidine-DNA glycosylase: weak evidence
- cobU (cg2413), cobinamide kinase / cobinamide phosphate guanylyltransferase: weak evidence
- rplR (cg0630), 50S ribosomal protein L18: weak evidence
- rplS (cg2235), 50S ribosomal protein L19: weak evidence
- rplO (cg0634), 50S ribosomal protein L15: weak evidence
- rplL (cg0573), 50S ribosomal protein L7/L12: weak evidence
- rplJ (cg0572), 50S ribosomal protein L10: weak evidence
- rplK (cg0563), 50S ribosomal protein L11: weak evidence
- rplF (cg0629), 50S ribosomal protein L6: weak evidence
- metQ (cg0737), ABC-type transport system, lipoprotein component: weak evidence
- cg2047, hypothetical protein: weak evidence
- metX (cg0754), homoserine O-acetyltransferase: weak evidence
- metB (cg2687), cystathionine gamma-synthase: weak evidence
- metK (cg1806), S-adenosylmethionine synthetase: weak evidence
- cg2691, hypothetical protein: weak evidence
- cg2991: weak evidence
- cg2992, hypothetical protein: weak evidence
- cg2993, hypothetical protein: weak evidence
- cg2994, hypothetical protein: weak evidence
- oppD (cg2184), peptide ABC transporter ATPase: weak evidence
- cg1418, ABC-type cobalamin/Fe3+-siderophores transport system component: weak evidence
- cg1419, Na+-dependent transporter: weak evidence
- argR (cg1585), arginine repressor ArgR: weak evidence
- argH (cg1588), argininosuccinate lyase: weak evidence
- argJ (cg1581), bifunctional ornithine acetyltransferase/N-acetylglutamate synthase: weak evidence
- argB (cg1582), acetylglutamate kinase: weak evidence
- argC (cg1580), N-acetyl-gamma-glutamyl-phosphate reductase: weak evidence
- argD (cg1583), acetylornithine aminotransferase: weak evidence
- argF (cg1584), ornithine carbamoyltransferase: weak evidence
- argG (cg1586), argininosuccinate synthase: weak evidence
- cg1247, hypothetical protein: weak evidence
- cg1246, hypothetical protein: weak evidence
- cg3116, phosphoadenosine-phosphosulfate reductase: weak evidence
- cg1151, monooxygenase: weak evidence
- cg0486, ABC transporter: weak evidence
- cg1342, nitrate reductase delta chain: weak evidence
- cg2767, hypothetical protein: weak evidence
- serA (cg1451), D-3-phosphoglycerate dehydrogenase: weak evidence
- cg0522, cytochrome c biogenesis protein transmembrane prot: strong evidence
- mrpE1 (cg0323), monovalent cation/H+ antiporter subunit E: weak evidence
- cg1669: weak evidence
- ppx1 (cg0488), exopolyphosphatase: weak evidence
- prpC2 (cg0762), citrate synthase: weak evidence
- trpB (cg3363), tryptophan synthase subunit beta: weak evidence
- trpC (cg3362), bifunctional indole-3-glycerol phosphate synthase/phosphoribosylanthranilate isomerase: weak evidence
- trpA (cg3364), tryptophan synthase subunit alpha: weak evidence
- trpG (cg3360), anthranilate synthase component II: weak evidence
- trpD (cg3361), anthranilate phosphoribosyltransferase: weak evidence
- trpE (cg3359), anthranilate synthase component I: weak evidence
- cg2796, MmgE/PrpD family protein: weak evidence
- cg1051: weak evidence
- mrpD1 (cg0324), monovalent cation/H+ antiporter subunit D: weak evidence
- tpx (cg1236), thiol peroxidase: weak evidence
- rpf2 (cg1037), hypothetical protein: weak evidence
- cg0918, hypothetical protein: weak evidence
- cg3404: weak evidence
- prpB2 (cg0760), methylisocitric acid lyase: weak evidence
- leuD (cg1488), isopropylmalate isomerase small subunit: weak evidence
- leuB (cg1453), 3-isopropylmalate dehydrogenase: weak evidence
- leuC (cg1487), isopropylmalate isomerase large subunit: weak evidence
- cg3243: weak evidence
- cg3129: weak evidence
- mrpF1 (cg0322), monovalent cation/H+ antiporter subunit F: weak evidence
- htaC (cg0471), hypothetical protein: weak evidence
- htaB (cg0470), hypothetical protein: weak evidence
- cg2590: weak evidence
- cg2592, hypothetical protein: weak evidence
- cg0532, hypothetical protein: weak evidence
- cg1712, hypothetical protein: weak evidence
- cg1658, major facilitator superfamily permease: weak evidence
- cg2692, thioesterase: weak evidence
- cg2183: weak evidence
- cgtR10 (cg1084), two component response regulator: weak evidence
- ssuD1 (cg1376), alkanesulfonate monooxygenase: weak evidence
- rimM (cg2251), 16S rRNA-processing protein RimM: weak evidence
- cg3057: weak evidence
- cg1875, hypothetical protein: weak evidence
- rpi (cg2658), ribose-5-phosphate isomerase B: weak evidence
- cg1408: weak evidence
- cgtS4 (cg0483), two component sensor kinase: weak evidence
- cg2889, MerR family regulatory protein: weak evidence
- dtsR1 (cg0812), acetyl/propionyl-COA carboxylase subunit beta: weak evidence
- cg2572, hypothetical protein: weak evidence
- cg2479: weak evidence
- gat (cg1739), glutamine amidotransferase: weak evidence
- rimP (cg2179), hypothetical protein: weak evidence
- rpmD (cg0632), 50S ribosomal protein L30: weak evidence
- acyP (cg2266), acylphosphatase: weak evidence
- cg0971, membrane protein: weak evidence
- cg2651, hypothetical protein: weak evidence
- cg3378, hypothetical protein: weak evidence
- cg0570, hypothetical protein: weak evidence
- cg3027, monovalent cation/H+ antiporter subunit E: weak evidence
- cg3179, acyl-CoA synthetase: weak evidence
- cg0277: weak evidence
- cgtS10 (cg1083), two component sensor kinase: weak evidence
- cg1556, hypothetical protein: weak evidence
- ssuA (cg1380), aliphatic sulfonate binding protein: weak evidence
- ssuC (cg1377), aliphatic sulfonate ABC transporter transmembrane protein: weak evidence
- ssuB (cg1379), aliphatic sulfonate ABC transporter ATP-binding protein: weak evidence
- arsB3 (cg1661), arsenite efflux pump ACR3 or related permease: weak evidence
- cg1056: weak evidence
- cg1050: weak evidence
- cg3300: weak evidence
- rpsF (cg3308), 30S ribosomal protein S6: weak evidence
- cg2534: weak evidence
- thrC (cg2437), threonine synthase: weak evidence
- rpsH (cg0628), 30S ribosomal protein S8: weak evidence
- cg0751: weak evidence
- atpF (cg1364), ATP synthase F0F1 subunit B: weak evidence
- cg2320, transcriptional regulator: weak evidence
- rpsP (cg2253), 30S ribosomal protein S16: weak evidence
- lppS (cg2720), ErfK/YbiS/YcfS/YnhG family lipoprotein: weak evidence
- cg0983, phosphoribosylglycinamide formyltransferase: weak evidence
- cg0620: weak evidence
- cg1362, ATP synthase F0F1 subunit A: weak evidence
- cg1360: weak evidence
- cg0807, hypothetical protein: weak evidence
- cg0689, hypothetical protein: weak evidence
- ndk (cg2603), nucleoside diphosphate kinase: weak evidence
- cg3347, hypothetical protein: weak evidence
- cg1768, ABC-type multidrug transport system, permease component: weak evidence
- irp1 (cg0771), DTXR/IRON regulated lipoprotein precursor, secrete: weak evidence
- cg0523, membrane protein required for cytochrome c biosynthesis: strong evidence
- cg1767, ABC-type multidrug transport system, ATPase component: weak evidence
- cg0520, thiol-disulfide isomerase or thioredoxin: strong evidence
- bioB (cg0095), biotin synthase: weak evidence
- cg2735, hypothetical protein: weak evidence
- cg0622: weak evidence
- mcbR (cg3253), TetR-type transcriptional regulator of sulfur metabolism: weak evidence
- ccsB (cg0524), cytochrome c assembly membrane protein: strong evidence
- cmt1 (cg0413), trehalose corynomycolyl transferase: weak evidence
- cmt2 (cg3186), trehalose corynomycolyl transferase: weak evidence
- cg0412, membrane protein: weak evidence
- cg0141: weak evidence
- truA (cg0657), tRNA pseudouridine synthase A: weak evidence
- cg0048, peptidyl-prolyl cis-trans isomerase B: weak evidence
- cg2962, hypothetical protein: weak evidence
- cg2317, ABC-type cobalamin/Fe3+-siderophores transport system, permease component: weak evidence
- cg2315: weak evidence
- rplA (cg0564), 50S ribosomal protein L1: weak evidence
- cg2318, ABC-type cobalamin/Fe3+-siderophores transport system component: weak evidence
- pyrF (cg1812), orotidine 5'-phosphate decarboxylase: weak evidence
- pyrD (cg1713), dihydroorotate dehydrogenase 2: weak evidence
- mrpG1 (cg0321), monovalent cation/H+ antiporter subunit G: weak evidence
- bca (cg2954), carbonic anhydrase: weak evidence
- cg0366, hypothetical protein: weak evidence

Targets with both effects (41):
- cg0104, creatinine deaminase: weak evidence
- cg0767, hypothetical protein: weak evidence
- gltD (cg0230), glutamate synthase subunit beta: weak evidence
- cg2675, ABC transporter ATPase: weak evidence
- cg2677, ABC-type dipeptide/oligopeptide/nickel transport system, permease component: weak evidence
- cg2676, ABC-type dipeptide/oligopeptide/nickel transport systems, permease component: weak evidence
- cg2678, ABC-type dipeptide/oligopeptide/nickel transport systems, component: weak evidence
- cg0922, ABC-type cobalamin/Fe3+-siderophores transport system, component: weak evidence
- cg0921, siderophore-interacting protein: weak evidence
- cg0927: weak evidence
- cg0926, ABC-type cobalamin/Fe3+-siderophores transport system, permease component: weak evidence
- cg0928, ABC-type cobalamin/Fe3+-siderophores transport system, ATPase component: weak evidence
- cg2483, hypothetical protein: weak evidence
- cg0175: weak evidence
- cg0607, hypothetical protein: weak evidence
- metY (cg0755), O-acetylhomoserine aminocarboxypropyltransferase: weak evidence
- hrtA (cg2204), ABC-type transport system, involved in lipoprotein release, ATPase component: weak evidence
- ahpD (cg2674), alkylhydroperoxidase: weak evidence
- crnT (cg0103), major facilitator superfamily permease: weak evidence
- cg3162, hypothetical protein: weak evidence
- cg0748, cobalamin/Fe3+-siderophores transport systems, component: weak evidence
- cg0160, hypothetical protein: weak evidence
- cg0769: weak evidence
- cg0768, ABC-type cobalamin/Fe3+-siderophores transport system, ATPase component: weak evidence
- cg2833, O-acetylserine (Thiol)-lyase: weak evidence
- cg0589, ABC transporter ATPase: weak evidence
- cg0998: weak evidence
- cg3338: weak evidence
- cysZ (cg3112), permease: weak evidence
- cg0405, cobalamin/Fe3+-siderophores transport system, component: weak evidence
- ripA (cg1120), AraC family transcriptional regulator: weak evidence
- cg3399, major facilitator superfamily permease: weak evidence
- ssuR (cg0012), transcription regulator protein: weak evidence
- sucC (cg2837), succinyl-CoA synthetase subunit beta: weak evidence
- cydB (cg1300), cytochrome D terminal oxidase polypeptide subunit: weak evidence
- cydC (cg1298), ABC-type multidrug/protein/lipid transport system, ATPase component: weak evidence
- cydD (cg1299), ABC-type multidrug/protein/lipid transport system, ATPase component: weak evidence
- urtA (cg1061), ABC-type branched-chain amino acid transport systems, component: weak evidence
- cg2747: weak evidence
- cg3227, L-lactate dehydrogenase: weak evidence
- cg0569, cation-transporting ATPase: weak evidence
